Possible Homo sapiens genes, matched automatically to the figure's text: CP, PEPE, LAP3, PEPD, EED

Caption: Example of using “Inter-pathways” tool to query interactions between two pathways (left─syn00710: Carbon fixation; right─syn00480: glutathione metabolism). The interaction details between the two pathways show that RbcS protein [SPLC1_S240080] can interact with RbcL protein [SPLC1_S240060] and with slr0697-ortholog protein in glutathione metabolism. (The pathway image files were generated from KEGG’s Color Pathway tool by inputting our lists of differentially expressed proteins in each pathway)
Paper: SpirPro: A Spirulina proteome database and web-based tools for the analysis of protein-protein interactions at the metabolic level in Spirulina (Arthrospira) platensis C1. Jittisak Senachak, et al. BMC Bioinformatics. 2015;16(1):233. PMC4518644, F4
Pathway figure: Example of using “Inter-pathways” tool to query interactions between two pathways (left─syn00710: Carbon fixation; right─syn00480: glutathione metabolism)
